CDK4/p16INK4a* (CDK4:p16INK4a*)
Signalling relations curated in SPIKE. Organism: Homo sapiens.
Generated from Curie s763. Matched to complex s763 CDK4:p16INK4a*

- Complex with members: CDKN2A, CDK4
- Upstream: SERTAD1 inhibits (-) CDK4/p16INK4a*. CDTYPE:HETERODIMER_ASSOCIATION
Notes by CellDesigner

sequestration of CDK4 to prevent its association with Cyclins D and RB phosphorylation.
PMID: 11960696
(ref REACTOME)
PMID: 8078588
PMID: 8741839
PMID: 8001816
PMID: 8259215Generated from Curie catalysis re165_c_s433 and reaction () [Calzone 2008, PMID 18319725]